# Chlortetracycline Predicted Metabolism Pathway (SMP0174517, PW176192)

Organism: Homo sapiens
Category: Metabolic

## Proteins
Cytochrome P450 3A4 (CYP3A4, P08684)

## Compounds and other labels in the diagram
Chlortetracycline; Liver

## Description
Metabolites of Chlortetracycline are predicted with biotransformer.

## References
PMID 35536252, PMID 11181494, PMID 3460094, PMID 3267210